3beta-hydroxy-Delta(5)-steroid dehydrogenase
Rhea reaction RHEA:43932

Enzyme classification: EC 1.1.1.145, 3beta-hydroxy-Delta(5)-steroid dehydrogenase
Equation: 3beta-hydroxyandrost-5-en-17-one + NAD(+) = androst-5-ene-3,17-dione + NADH + H(+)
Participants:
- 3beta-hydroxyandrost-5-en-17-one [dehydroepiandrosterone]: CHEBI:28689; formula C19H28O2, charge 0; SMILES C[C@]12CC[C@H](O)CC1=CC[C@@H]1[C@@H]2CC[C@]2(C)C(=O)CC[C@@H]12
- NAD(+) [NAD(1−)]: CHEBI:57540; formula C21H26N7O14P2, charge -1; SMILES NC(=O)c1ccc[n+]([C@@H]2O[C@H](COP(=O)([O-])OP(=O)([O-])OC[C@H]3O[C@@H](n4cnc5c(N)ncnc54)[C@H](O)[C@@H]3O)[C@@H](O)[C@H]2O)c1
- androst-5-ene-3,17-dione: CHEBI:83865; formula C19H26O2, charge 0; SMILES C[C@]12CCC(=O)CC1=CC[C@@H]1[C@@H]2CC[C@]2(C)C(=O)CC[C@@H]12
- NADH [NADH(2−)]: CHEBI:57945; formula C21H27N7O14P2, charge -2; SMILES NC(=O)C1=CN([C@@H]2O[C@H](COP(=O)([O-])OP(=O)([O-])OC[C@H]3O[C@@H](n4cnc5c(N)ncnc54)[C@H](O)[C@@H]3O)[C@@H](O)[C@H]2O)C=CC1
- H(+) [hydron]: CHEBI:15378; formula H, charge 1; SMILES [H+]
Reaction SMILES (left to right): [H][C@@]12CC=C3C[C@@H](O)CC[C@]3(C)[C@@]1([H])CC[C@]1(C)C(=O)CC[C@@]21[H].NC(=O)C1=CC=C[N+]([C@@H]2O[C@H](COP(=O)([O-])OP(=O)([O-])OC[C@H]3O[C@@H](N4C=NC5=C4N=CN=C5N)[C@H](O)[C@@H]3O)[C@@H](O)[C@H]2O)=C1>>[H][C@@]12CC=C3CC(=O)CC[C@]3(C)[C@@]1([H])CC[C@]1(C)C(=O)CC[C@@]21[H].NC(=O)C1=CN([C@@H]2O[C@H](COP(=O)([O-])OP(=O)([O-])OC[C@H]3O[C@@H](N4C=NC5=C4N=CN=C5N)[C@H](O)[C@@H]3O)[C@@H](O)[C@H]2O)C=CC1.[H+]
Status: approved, chemically balanced.
Gene Ontology function: GO:0003854 3-beta-hydroxy-Delta5-steroid dehydrogenase (NAD+) activity
Cross-references: KEGG R01837; MetaCyc RXN66-342
Specific form of: a 3beta-hydroxy-Delta(5)-steroid + NAD(+) = a 3-oxo-Delta(5)-steroid + NADH + H(+) (RHEA:24076)

Enzymes curated in Swiss-Prot (10 proteins, 7 organisms):
- Homo sapiens (Human): HSD3B1, 3 beta-hydroxysteroid dehydrogenase/Delta 5-->4-isomerase type 1 (P14060; experimental; PMID:1401999); HSD3B2, 3 beta-hydroxysteroid dehydrogenase/Delta 5-->4-isomerase type 2 (P26439; physiological direction left-to-right; experimental; PMID:25322271)
- Mycobacterium tuberculosis (strain ATCC 25618 / H37Rv): Rv1106c, 3 beta-hydroxysteroid dehydrogenase/Delta 5-->4-isomerase (P9WQP7; physiological direction left-to-right; experimental; PMID:17630785)
- Rattus norvegicus (Rat): Hsd3b1, 3 beta-hydroxysteroid dehydrogenase/Delta 5-->4-isomerase type 1 (P22071; experimental; PMID:1537836)
- Macaca mulatta (Rhesus macaque): HSD3B1, 3 beta-hydroxysteroid dehydrogenase/Delta 5-->4-isomerase type 1 (P27365; by similarity)
- Mesocricetus auratus (Golden hamster): HSD3B1, 3 beta-hydroxysteroid dehydrogenase/Delta 5-->4-isomerase type 1 (Q60555; by similarity); HSD3B2, 3 beta-hydroxysteroid dehydrogenase/Delta 5-->4-isomerase type 2 (Q64421; physiological direction left-to-right; by similarity)
- Mus musculus (Mouse): Hsd3b1, 3 beta-hydroxysteroid dehydrogenase/Delta 5-->4-isomerase type 1 (P24815; by similarity); Hsd3b2, 3 beta-hydroxysteroid dehydrogenase/Delta 5-->4-isomerase type 2 (P26149; physiological direction left-to-right; by similarity)
- Mycobacterium tuberculosis (strain CDC 1551 / Oshkosh): MT1137, 3 beta-hydroxysteroid dehydrogenase/Delta 5-->4-isomerase (P9WQP6; physiological direction left-to-right; by similarity)

Literature: PMID:25322271, PMID:17630785, PMID:1401999
